Kinetic measurements of one enzymatic reaction
Ascaris suum: phosphoenolpyruvate carboxykinase (GTP) (EC 4.1.1.32).
  - reverse direction; recombinant; pH 7.4, 25 °C; concentration(Phosphoenolpyruvate) 0.004 M, concentration(CO2) 0.05 M, kcat/Km(GDP) 2.827e+05 ± 8.617e+04 M^-1 s^-1, Km(GDP) 2.3e-05 ± 7e-06 M, kcat 6.5 ± 0.1 s^-1
  - forward direction; recombinant; pH 7.4, 25 °C; kcat/Km(GTP) 2.717e+05 ± 3.4e+04 M^-1 s^-1, Km(GTP) 5.1e-05 ± 6e-06 M, concentration(Oxaloacetate) 0.002 M, kcat 13.87 ± 0.5833 s^-1
  - reverse direction; recombinant; pH 7.4, 25 °C; concentration(CO2) 0.05 M, kcat 9.333 ± 0.2333 s^-1, Km(Phosphoenolpyruvate) 0.00242 ± 0.00016 M, kcat/Km(Phosphoenolpyruvate) 3850 ± 266.7 M^-1 s^-1, concentration(Phosphoenolpyruvate) 0.004 M
  - forward direction; recombinant; pH 7.4, 25 °C; kcat 17.78 ± 0.4667 s^-1, concentration(Oxaloacetate) 0.002 M, kcat/Km(Oxaloacetate) 1.482e+05 ± 2.5e+04 M^-1 s^-1, Km(Oxaloacetate) 0.00012 ± 2e-05 M
Ascaris suum: phosphoenolpyruvate carboxykinase (GTP) (EC 4.1.1.32), PEPCK (Q05893). Source: Role of cysteine 306 in the catalytic mechanism of Ascaris suum phosphoenolpyruvate carboxykinase (PMID 12127066).
  - reverse direction
  - forward direction
  values for wildtype, pH 7.4, 25.0 °C: Km(GTP) 5.1e-05 M, Km(Oxaloacetate) 0.00012 M, kcat(GTP) 13.87 s^-1, kcat(Oxaloacetate) 17.78 s^-1, kcat/Km(GTP) 2.717e+05 M^-1 s^-1, kcat/Km(Oxaloacetate) 1.482e+05 M^-1 s^-1, Km(GDP) 2.3e-05 M, Km(Phosphoenolpyruvate) 0.00242 M, kcat(GDP) 6.5 s^-1, kcat(Phosphoenolpyruvate) 9.333 s^-1, kcat/Km(GDP) 2.827e+05 M^-1 s^-1, kcat/Km(Phosphoenolpyruvate) 3850 M^-1 s^-1
  values for mutant C306A, pH 7.4, 25.0 °C: Km(GTP) 0.00013 M, Km(Oxaloacetate) 0.0002 M, kcat(GTP) 12.37 s^-1, kcat(Oxaloacetate) 14.47 s^-1, kcat/Km(GTP) 9.517e+04 M^-1 s^-1, kcat/Km(Oxaloacetate) 7.233e+04 M^-1 s^-1, Km(GDP) 0.00015 M, Km(Phosphoenolpyruvate) 0.00048 M, kcat(GDP) 4.133 s^-1, kcat(Phosphoenolpyruvate) 1.8 s^-1, kcat/Km(GDP) 2.75e+04 M^-1 s^-1, kcat/Km(Phosphoenolpyruvate) 3750 M^-1 s^-1
  values for mutant C306S, pH 7.4, 25.0 °C: Km(GTP) 0.00013 M, Km(Oxaloacetate) 0.00019 M, kcat(GTP) 10.35 s^-1, kcat(Oxaloacetate) 13.33 s^-1, kcat/Km(GTP) 7.967e+04 M^-1 s^-1, kcat/Km(Oxaloacetate) 7.017e+04 M^-1 s^-1, Km(GDP) 0.00012 M, Km(Phosphoenolpyruvate) 0.00041 M, kcat(GDP) 3.467 s^-1, kcat(Phosphoenolpyruvate) 2.117 s^-1, kcat/Km(GDP) 2.883e+04 M^-1 s^-1, kcat/Km(Phosphoenolpyruvate) 5167 M^-1 s^-1
Cavia porcellus: phosphoenolpyruvate carboxykinase (GTP) (EC 4.1.1.32). Source: Nucleotide specificity of pyruvate kinase and phosphoenolpyruvate carboxykinase (PMID 1009117).
  - reverse direction; tissue liver; rate law Michaelis-Menten; pH 7.4, 25 °C; Km(GDP) 2.6e-05 M, Vmax 3.467e-07 mol s^-1 g^-1, concentration(Phosphoenolpyruvate) 0.0005 M
  - reverse direction; tissue liver; inhibited by Inosine-1-oxide 5'-diphosphate; rate law Competitive inhibition; pH 7.4, 25 °C; Ki(Inosine-1-oxide 5'-diphosphate) 0.0012 M, concentration(Phosphoenolpyruvate) 0.0005 M
Gallus gallus: phosphoenolpyruvate carboxykinase (GTP) (EC 4.1.1.32), PCK2 (P21642). Source: The purification, characterization, and activation of phosphoenolpyruvate carboxykinase from chicken liver mitochondria (PMID 7068603).
  - reverse direction; tissue liver; activated by Mn2+; rate law Michaelis-Menten; pH 7.5, 25 °C; Km(GDP) 4.2e-05 ± 5e-06 M, Km(GDP) 5.1e-05 ± 7e-06 M, concentration(Phosphoenolpyruvate) 0.002 M, concentration(CO2) 0.1 M, Km(GDP) 3e-06 ± 1e-06 M, concentration(Mn2+) 0.002 M
  - reverse direction; tissue liver; activated by Mn2+; rate law Michaelis-Menten; pH 7.5, 25 °C; concentration(Phosphoenolpyruvate) 0.002 M, concentration(CO2) 0.1 M, Km(Mn2+) 1.6e-05 ± 3e-06 M, Km(Mn2+) 0.000435 ± 5.5e-05 M, concentration(GDP) 0.002 M
Homo sapiens: phosphoenolpyruvate carboxykinase (GTP) (EC 4.1.1.32), PCK1 (P35558). Source: Kinetic characterization of recombinant human cytosolic phosphoenolpyruvate carboxykinase with and without a His10-tag (PMID 17888579).
  - reverse direction; tissue liver; cofactor Mg2+; rate law Michaelis-Menten; recombinant; pH 7.2, 37 °C; concentration(Mg2+) 0.0001 to 0.003 M, Vmax 7.167e-05 ± 5e-06 mol s^-1 g^-1, Km(Mg2+) 0.000791 ± 0.000141 M, concentration(CO2) 0.1 M, concentration(GDP) 0.002 M, concentration(Phosphoenolpyruvate) 0.003 M
  - reverse direction; tissue liver; cofactor Mn2+; rate law Michaelis-Menten; recombinant; pH 7.2, 37 °C; concentration(CO2) 0.1 M, concentration(Mn2+) 5e-05 to 0.003 M, Km(Mn2+) 0.000215 ± 2.9e-05 M, Vmax 0.0005583 ± 2e-05 mol s^-1 g^-1, concentration(Phosphoenolpyruvate) 0.003 M, concentration(GDP) 0.002 M
  - reverse direction; tissue liver; cofactor Mg2+, Mn2+; rate law Michaelis-Menten; recombinant; pH 7.2, 37 °C; concentration(Mg2+) 0.002 M, Km(Mn2+) 1.22e-05 ± 1.3e-06 M, concentration(Phosphoenolpyruvate) 0.003 M, concentration(CO2) 0.1 M, concentration(Mn2+) 5e-07 to 0.0002 M, Vmax 0.0006333 ± 1.667e-05 mol s^-1 g^-1, concentration(GDP) 0.002 M
  - forward direction; tissue liver; cofactor Mg2+, Mn2+; rate law Michaelis-Menten; recombinant; pH 8, 37 °C; Km(Mn2+) 4e-07 ± 3e-08 M, concentration(Oxaloacetate) 1.9e-05 M, concentration(Mn2+) 2e-07 to 0.0002 M, concentration(Mg2+) 0.002 M, Vmax 0.00057 ± 8.333e-06 mol s^-1 g^-1, concentration(GTP) 0.0002 M
  - reverse direction; tissue liver; cofactor Mn2+, Mg2+; rate law Michaelis-Menten; recombinant; pH 7.2, 37 °C; concentration(CO2) 0.1 M, Vmax 0.0006833 ± 1.667e-05 mol s^-1 g^-1, concentration(GDP) 0.002 M, Km(Phosphoenolpyruvate) 0.00045 ± 3.7e-05 M, concentration(Phosphoenolpyruvate) 2.5e-05 to 0.004 M, concentration(Mg2+) 0.002 M, concentration(Mn2+) 0.0002 M
  - reverse direction; tissue liver; cofactor Mg2+, Mn2+; rate law Michaelis-Menten; recombinant; pH 7.2, 37 °C; concentration(Phosphoenolpyruvate) 0.003 M, concentration(Mg2+) 0.002 M, concentration(CO2) 0.1 M, Km(GDP) 7.87e-05 ± 7.9e-06 M, concentration(Mn2+) 0.0002 M, concentration(GDP) 1e-05 to 0.002 M, Vmax 0.0006 ± 1.333e-05 mol s^-1 g^-1
  - reverse direction; tissue liver; cofactor Mn2+, Mg2+; rate law Michaelis-Menten; recombinant; pH 7.2, 37 °C; concentration(Mg2+) 0.002 M, concentration(Mn2+) 0.0002 M, concentration(CO2) 0.005 to 0.315 M, Km(CO2) 0.0206 ± 0.0025 M, Vmax 0.00073 ± 3e-05 mol s^-1 g^-1, concentration(Phosphoenolpyruvate) 0.003 M, concentration(GDP) 0.002 M
  - forward direction; tissue liver; cofactor Mn2+, Mg2+; rate law Michaelis-Menten; recombinant; pH 8, 37 °C; Km(Oxaloacetate) 4e-06 ± 6e-07 M, concentration(Oxaloacetate) 8e-07 to 1.9e-05 M, concentration(Mg2+) 0.002 M, concentration(Mn2+) 0.0002 M, Vmax 0.0006567 ± 3.333e-05 mol s^-1 g^-1, concentration(GTP) 0.0002 M
  - forward direction; tissue liver; cofactor Mn2+, Mg2+; rate law Michaelis-Menten; recombinant; pH 8, 37 °C; concentration(Oxaloacetate) 1.9e-05 M, Vmax 0.000565 ± 1.667e-05 mol s^-1 g^-1, concentration(Mg2+) 0.002 M, Km(GTP) 2.34e-05 ± 2.5e-06 M, concentration(Mn2+) 0.0002 M, concentration(GTP) 5e-06 to 0.0002 M
  - reverse direction; tissue liver; cofactor Mg2+; rate law Michaelis-Menten; recombinant; pH 7.2, 37 °C; Vmax 0.0001567 ± 2.167e-05 mol s^-1 g^-1, concentration(Mg2+) 0.0001 to 0.003 M, concentration(Phosphoenolpyruvate) 0.003 M, concentration(CO2) 0.1 M, Km(Mg2+) 0.00109 ± 0.00036 M, concentration(GDP) 0.002 M
  - reverse direction; tissue liver; cofactor Mg2+, Mn2+; rate law Michaelis-Menten; recombinant; pH 7.2, 37 °C; concentration(Phosphoenolpyruvate) 0.003 M, concentration(Mg2+) 0.002 M, Km(Mn2+) 9.7e-06 ± 5e-07 M, concentration(GDP) 0.002 M, Vmax 0.000635 ± 8.333e-06 mol s^-1 g^-1, concentration(CO2) 0.1 M, concentration(Mn2+) 5e-07 to 0.0002 M
  - forward direction; tissue liver; cofactor Mg2+, Mn2+; rate law Michaelis-Menten; recombinant; pH 8, 37 °C; concentration(Mn2+) 2e-07 to 0.0002 M, concentration(Mg2+) 0.002 M, concentration(Oxaloacetate) 1.9e-05 M, concentration(GTP) 0.0002 M, Km(Mn2+) 2.2e-07 ± 2e-08 M, Vmax 0.0005433 ± 1e-05 mol s^-1 g^-1
  - reverse direction; tissue liver; cofactor Mn2+, Mg2+; rate law Michaelis-Menten; recombinant; pH 7.2, 37 °C; Km(Phosphoenolpyruvate) 0.000237 ± 1.3e-05 M, concentration(CO2) 0.1 M, concentration(Mg2+) 0.002 M, concentration(Phosphoenolpyruvate) 2.5e-05 to 0.004 M, concentration(Mn2+) 0.0002 M, concentration(GDP) 0.002 M, Vmax 0.0006417 ± 8.333e-06 mol s^-1 g^-1
  - reverse direction; tissue liver; cofactor Mg2+, Mn2+; rate law Michaelis-Menten; recombinant; pH 7.2, 37 °C; concentration(CO2) 0.1 M, Vmax 0.0006133 ± 8.333e-06 mol s^-1 g^-1, concentration(Mg2+) 0.002 M, concentration(GDP) 1e-05 to 0.002 M, concentration(Phosphoenolpyruvate) 0.003 M, Km(GDP) 9.21e-05 ± 4.9e-06 M, concentration(Mn2+) 0.0002 M
  - reverse direction; tissue liver; cofactor Mg2+, Mn2+; rate law Michaelis-Menten; recombinant; pH 7.2, 37 °C; Km(CO2) 0.0255 ± 0.0039 M, concentration(GDP) 0.002 M, concentration(Mn2+) 0.0002 M, concentration(Mg2+) 0.002 M, concentration(CO2) 0.005 to 0.3 M, concentration(Phosphoenolpyruvate) 0.003 M, Vmax 0.0007817 ± 5e-05 mol s^-1 g^-1
  - forward direction; tissue liver; cofactor Mg2+, Mn2+; rate law Michaelis-Menten; recombinant; pH 8, 37 °C; concentration(Oxaloacetate) 8e-07 to 1.9e-05 M, concentration(Mn2+) 0.0002 M, concentration(Mg2+) 0.002 M, concentration(GTP) 0.0002 M, Km(Oxaloacetate) 5.5e-06 ± 7e-07 M, Vmax 0.0006983 ± 3.167e-05 mol s^-1 g^-1
  - forward direction; tissue liver; cofactor Mn2+, Mg2+; rate law Michaelis-Menten; recombinant; pH 8, 37 °C; concentration(Mn2+) 0.0002 M, Km(GTP) 2.22e-05 ± 1.4e-06 M, concentration(Mg2+) 0.002 M, concentration(Oxaloacetate) 1.9e-05 M, concentration(GTP) 5e-06 to 0.0002 M, Vmax 0.00056 ± 8.333e-06 mol s^-1 g^-1
Mustela vison: phosphoenolpyruvate carboxykinase (GTP) (EC 4.1.1.32). Source: Activities of carbohydrate and amino acid metabolizing enzymes from liver of mink (Mustela vison) and preliminary observations on steady state kinetics of the enzymes (PMID 7584847).
  - forward direction; tissue liver; cofactor Mn2+; rate law Michaelis-Menten; pH 6, 37 °C; concentration(GDP) 0.001 M, concentration(Phosphoenolpyruvate) 0 to 0.0025 M, concentration(Mn2+) 0.001 M, Km(Phosphoenolpyruvate) 7.84e-05 ± 2.54e-05 M
  - forward direction; tissue liver; cofactor Mn2+; rate law Michaelis-Menten; pH 6, 37 °C; Km(GDP) 8.5e-06 ± 3.2e-06 M, concentration(GDP) 0 to 0.001 M, concentration(Mn2+) 0.001 M, concentration(Phosphoenolpyruvate) 0.0025 M
  - forward direction; tissue liver; cofactor Mn2+
Mycobacterium smegmatis: phosphoenolpyruvate carboxykinase (GTP) (EC 4.1.1.32), pckG (Q9AGJ6). Source: A GTP-dependent vertebrate-type phosphoenolpyruvate carboxykinase from Mycobacterium smegmatis (PMID 11278451).
  - reverse direction; activated by 1,4-Dithiothreitol; cofactor Mg2+, Mn2+; rate law Michaelis-Menten; recombinant; pH 7.2, 37 °C; concentration(1,4-Dithiothreitol) 0.037 M, Vmax 0.0005 ± 5e-06 katal g^-1, concentration(Mn2+) 0.0001 M, concentration(Mg2+) 0.002 M, concentration(GDP) 0.002 M, Km(Phosphoenolpyruvate) 0.0004066 ± 1.61e-05 M, Vmax/Km(Phosphoenolpyruvate) 8.7e+04 M^-1 s^-1, concentration(CO2) 0.1 M, concentration(Phosphoenolpyruvate) 2.5e-05 to 0.01 M
  - reverse direction; cofactor Mg2+, Mn2+; rate law Michaelis-Menten; recombinant; pH 7.2, 37 °C; concentration(CO2) 0.1 M, concentration(Phosphoenolpyruvate) 2.5e-05 to 0.01 M, Vmax 0.000235 ± 3.333e-06 katal g^-1, Km(Phosphoenolpyruvate) 0.0003354 ± 1.88e-05 M, concentration(Mn2+) 0.0001 M, Vmax/Km(Phosphoenolpyruvate) 5.2e+04 M^-1 s^-1, concentration(GDP) 0.002 M, concentration(Mg2+) 0.002 M
  - reverse direction; cofactor Mg2+, Co2+; rate law Michaelis-Menten; recombinant; pH 7.2, 37 °C; concentration(GDP) 0.002 M, Km(Phosphoenolpyruvate) 0.0001465 ± 9.3e-06 M, concentration(CO2) 0.1 M, concentration(Phosphoenolpyruvate) 2.5e-05 to 0.01 M, concentration(Co2+) 5e-06 M, concentration(Mg2+) 0.002 M, Vmax/Km(Phosphoenolpyruvate) 8.1e+04 M^-1 s^-1, Vmax 0.0001667 ± 3.333e-06 katal g^-1
  - reverse direction; activated by 1,4-Dithiothreitol; cofactor Mg2+, Mn2+; rate law Michaelis-Menten; recombinant; pH 7.2, 37 °C; concentration(Phosphoenolpyruvate) 0.002 M, concentration(GDP) 6.25e-06 to 0.002 M, concentration(1,4-Dithiothreitol) 0.037 M, Vmax/Km(GDP) 4.73e+05 M^-1 s^-1, concentration(Mg2+) 0.002 M, concentration(CO2) 0.1 M, concentration(Mn2+) 0.0001 M, Km(GDP) 6.56e-05 ± 3.4e-06 M, Vmax 0.0004317 ± 6.667e-06 katal g^-1
  - forward direction; activated by 1,4-Dithiothreitol; cofactor Mn2+, Mg2+; rate law Michaelis-Menten; recombinant; pH 7.2, 37 °C; Vmax/Km(GTP) 9.22e+05 M^-1 s^-1, concentration(Mg2+) 0.002 M, concentration(Oxaloacetate) 1.3e-05 M, concentration(GTP) 3.125e-06 to 0.0001 M, Km(GTP) 1.32e-05 ± 1.4e-06 M, concentration(1,4-Dithiothreitol) 0.037 M, concentration(Mn2+) 0.0001 M, Vmax 0.000165 ± 3.333e-06 katal g^-1
  - forward direction; activated by 1,4-Dithiothreitol; cofactor Mg2+, Mn2+; rate law Michaelis-Menten; recombinant; pH 7.2, 37 °C; concentration(Mn2+) 0.0001 M, concentration(Mg2+) 0.002 M, Vmax/Km(Oxaloacetate) 1.373e+06 M^-1 s^-1, Km(Oxaloacetate) 1.18e-05 ± 3.8e-06 M, Vmax 0.0002267 ± 5e-06 katal g^-1, concentration(Oxaloacetate) 1e-06 to 9e-06 M, concentration(1,4-Dithiothreitol) 0.037 M, concentration(GTP) 0.0002 M
Rana catesbeiana: phosphoenolpyruvate carboxykinase (GTP) (EC 4.1.1.32). Source: Purification and characterization of cytosol phosphoenolpyruvate carboxykinase from bullfrog (Rana catesbeiana) liver (PMID 314446).
  - reverse direction; tissue liver; rate law Michaelis-Menten; pH 6.3, 37 °C; Km(GDP) 0.0008 M, concentration(Phosphoenolpyruvate) 0.0135 M, concentration(CO2) 0.064 M
  - reverse direction; tissue liver; rate law Michaelis-Menten; pH 7.2, 37 °C; concentration(Phosphoenolpyruvate) 0.0135 M, Km(GDP) 0.0008 M, concentration(CO2) 0.064 M
  - reverse direction; tissue liver; rate law Michaelis-Menten; pH 6.3, 37 °C; Km(Phosphoenolpyruvate) 0.0096 M, concentration(CO2) 0.064 M, concentration(GDP) 0.0027 M
  - reverse direction; tissue liver; rate law Michaelis-Menten; pH 7.2, 37 °C; concentration(GDP) 0.0027 M, Km(Phosphoenolpyruvate) 0.0008 M, concentration(CO2) 0.064 M
  - forward direction; tissue liver; rate law Michaelis-Menten; pH 7.2, 37 °C; concentration(GTP) 0.003 M, Km(Oxaloacetate) 4e-06 M
  - forward direction; tissue liver; rate law Michaelis-Menten; pH 7.2, 37 °C; Km(GTP) 0.0016 M, concentration(Oxaloacetate) 0.005 M
  - reverse direction; tissue liver; rate law Michaelis-Menten; pH 7.2, 37 °C; concentration(GDP) 0.0027 M, Km(CO2) 0.046 M, concentration(CO2) 0 to 0.064 M, concentration(Phosphoenolpyruvate) 0.0135 M
  - reverse direction; tissue liver; rate law Michaelis-Menten; pH 6.3, 37 °C; Km(CO2) 0.008 M, concentration(GDP) 0.0027 M, concentration(CO2) 0 to 0.064 M, concentration(Phosphoenolpyruvate) 0.0135 M
Rattus norvegicus: phosphoenolpyruvate carboxykinase (GTP) (EC 4.1.1.32).
  - forward direction; pH 7.5, 25 °C; concentration(Oxaloacetate) 0.0003 M, Km(GTP) 2.11e-05 M
  - reverse direction; pH 7.13, 25 °C; Km(GDP) 7.5e-06 M, concentration(Phosphoenolpyruvate) 0.002 M
Rattus norvegicus: phosphoenolpyruvate carboxykinase (GTP) (EC 4.1.1.32), Pck1 (P07379). Source: Kinetic mechanism of phosphoenolpyruvate carboxykinase (GTP) from rat liver cytosol. Product inhibition, isotope exchange at equilibrium, and partial reactions (PMID 649593).
  - forward direction; tissue liver; cofactor Mn2+; rate law Random Bi Ter; pH 8, 37 °C; Km(Oxaloacetate) 5.7e-05 ± 1.9e-05 M, concentration(Mn2+) 0.00015 M, Kd(GTP) 1.7e-06 ± 9e-07 M, Kd(Oxaloacetate) 4.3e-06 ± 2.7e-06 M, Km(GTP) 2.3e-05 ± 9e-06 M, Vmax 1.25e-07 katal l^-1, concentration(GTP) 2e-06 to 4e-05 M
  - forward direction; tissue liver; cofactor Mn2+; rate law Noncompetitive product inhibition; pH 8, 37 °C; Km(Oxaloacetate) 5.7e-05 ± 1.9e-05 M, Ki(GDP) 0.0013 ± 0.0005 M, Ki(GDP) 0.00068 ± 0.00011 M, concentration(Oxaloacetate) 5e-06 to 3e-05 M, concentration(GTP) 0.00015 M, concentration(GDP) 0 to 0.002 M, concentration(Mn2+) 0.00015 M, Vmax 1.25e-07 katal l^-1
  - forward direction; tissue liver; cofactor Mn2+; rate law Noncompetitive product inhibition; pH 8, 37 °C; Ki(Phosphoenolpyruvate) 0.0012 ± 0.00015 M, Km(Oxaloacetate) 5.7e-05 ± 1.9e-05 M, concentration(GTP) 5e-05 M, Vmax 1.25e-07 katal l^-1, concentration(Phosphoenolpyruvate) 0 to 0.004 M, concentration(Oxaloacetate) 4e-06 to 3e-05 M, Ki(Phosphoenolpyruvate) 0.0039 ± 0.00068 M, concentration(Mn2+) 0.00015 M
  - forward direction; tissue liver; cofactor Mn2+; rate law Noncompetitive product inhibition; pH 8, 37 °C; concentration(Mn2+) 0.00015 M, Vmax 1.25e-07 katal l^-1, concentration(GTP) 5e-05 M, Km(Oxaloacetate) 5.7e-05 ± 1.9e-05 M, Ki(CO2) 0.103 ± 0.043 M, concentration(Oxaloacetate) 3e-06 to 2.5e-05 M, concentration(CO2) 0 to 0.054 M, Ki(CO2) 0.043 ± 0.01 M
  - forward direction; tissue liver; cofactor Mn2+; rate law Noncompetitive product inhibition; pH 8, 37 °C; concentration(GDP) 0 to 0.0004 M, Ki(GDP) 5.5e-05 ± 5e-06 M, Ki(GDP) 0.00046 ± 7e-05 M, concentration(Mn2+) 0.00015 M, Vmax 1.25e-07 katal l^-1, concentration(Oxaloacetate) 1.3e-05 M, Km(GTP) 2.3e-05 ± 9e-06 M, concentration(GTP) 1e-05 to 0.00015 M
  - forward direction; tissue liver; inhibited by Na+; rate law Inhibition; pH 8, 37 °C; Ki(Na+) 0.01 M
  - forward direction; tissue liver; cofactor Mn2+; rate law Noncompetitive product inhibition; pH 8, 37 °C; concentration(Oxaloacetate) 1.3e-05 M, concentration(Mn2+) 0.00015 M, Vmax 1.25e-07 katal l^-1, Ki(CO2) 0.035 ± 0.007 M, concentration(GTP) 1e-05 to 0.00015 M, Ki(CO2) 0.052 ± 0.006 M, Km(GTP) 2.3e-05 ± 9e-06 M, concentration(CO2) 0 to 0.06 M
  - forward direction; tissue liver; cofactor Mn2+; rate law Noncompetitive product inhibition; pH 8, 37 °C; concentration(Oxaloacetate) 1.4e-05 M, Km(GTP) 2.3e-05 ± 9e-06 M, Ki(Phosphoenolpyruvate) 0.0022 ± 0.0005 M, concentration(Phosphoenolpyruvate) 0 to 0.006 M, Ki(Phosphoenolpyruvate) 0.0026 ± 0.0004 M, Vmax 1.25e-07 katal l^-1, concentration(GTP) 1e-05 to 5e-05 M, concentration(Mn2+) 0.00015 M
  - forward direction; tissue liver; inhibited by K+; rate law Inhibition; pH 8, 37 °C; Ki(K+) 0.01 M
Rattus norvegicus: phosphoenolpyruvate carboxykinase (GTP) (EC 4.1.1.32), Pck1 (P07379). Source: A physiological role of Mn2+ in the regulation of cytosolic phosphoenolpyruvate carboxykinase from rat liver is unlikely (PMID 8503871).
  - forward direction; tissue liver; rate law Hill Cooperativity; pH 7.4, 30 °C; Km(Oxaloacetate) 1.74e-05 ± 2.7e-06 M, Vmax 1.117e-08 ± 8.333e-10 mol s^-1 g^-1, concentration(Oxaloacetate) 5e-06 to 5e-05 M
  - forward direction; tissue liver; activated by Fe2+; rate law Hill Cooperativity; pH 7.4, 30 °C; concentration(Oxaloacetate) 5e-06 to 5e-05 M, Km(Oxaloacetate) 1.37e-05 ± 4.8e-06 M, concentration(Fe2+) 5e-06 M, Vmax 2.8e-08 ± 4e-09 mol s^-1 g^-1
  - forward direction; tissue liver; activated by Mn2+; rate law Hill Cooperativity; pH 7.4, 30 °C; concentration(Mn2+) 2e-06 M, Vmax 3.9e-08 ± 6e-09 mol s^-1 g^-1, Km(Oxaloacetate) 2.17e-05 ± 4.6e-06 M, concentration(Oxaloacetate) 5e-06 to 5e-05 M
  - forward direction; tissue liver; activated by Zn2+; rate law Hill Cooperativity; pH 7.4, 30 °C; Vmax 1.317e-08 ± 3.333e-10 mol s^-1 g^-1, Activation constant(Zn2+) 1.48e-06 ± 1.1e-07 M, concentration(Zn2+) 1e-07 to 1e-05 M
  - forward direction; tissue liver; activated by Co2+; rate law Hill Cooperativity; pH 7.4, 30 °C; Activation constant(Co2+) 1.92e-06 ± 1.8e-07 M, concentration(Co2+) 1e-07 to 1e-05 M, Vmax 1.417e-08 ± 5e-10 mol s^-1 g^-1
  - forward direction; tissue liver; activated by Fe2+; rate law Hill Cooperativity; pH 7.4, 30 °C; Vmax 2.333e-08 ± 1.333e-09 mol s^-1 g^-1, Activation constant(Fe2+) 3.37e-06 ± 6.7e-07 M, concentration(Fe2+) 1e-07 to 1e-05 M
  - forward direction; tissue liver; activated by Mn2+; rate law Hill Cooperativity; pH 7.4, 30 °C; Activation constant(Mn2+) 6.2e-07 ± 8e-08 M, concentration(Mn2+) 1e-07 to 3e-05 M, Vmax 2.388e-08 ± 6.667e-10 mol s^-1 g^-1
Saccharomyces cerevisiae: phosphoenolpyruvate carboxykinase (ATP) (EC 4.1.1.49).
  - forward direction; rate law Michaelis-Menten; recombinant; pH 7, 30 °C; kcat 33 ± 1 s^-1, concentration(GTP) 0.00014 to 0.0023 M, kcat/Km(GTP) 7.2e+04 M^-1 s^-1, Km(GTP) 0.00046 ± 5.5e-05 M, concentration(Oxaloacetate) 0.0005 M
  - reverse direction; rate law Michaelis-Menten; recombinant; pH 6.9, 30 °C; kcat 6.7 ± 0.3 s^-1, Km(GDP) 0.00134 ± 0.00017 M, concentration(GDP) 0.0004 to 0.0067 M, concentration(Phosphoenolpyruvate) 0.0025 M, kcat/Km(GDP) 5000 M^-1 s^-1
Saccharomyces cerevisiae: phosphoenolpyruvate carboxykinase (ATP) (EC 4.1.1.49), PCK1 (P10963). Source: Nucleotide specificity of Saccharomyces cerevisiae phosphoenolpyruvate carboxykinase Kinetics, fluorescence spectroscopy, and molecular simulation studies (PMID 16330239).
  - reverse direction; cofactor Mn2+
  values for wildtype, pH 6.9, 30.0 °C: Km(GDP) 0.00134 M, kcat(GDP) 6.7 s^-1, kcat/Km(GDP) 5000 M^-1 s^-1
  values for mutant T463A, pH 6.9, 30.0 °C: Km(GDP) 0.00504 M, kcat(GDP) 1.6 s^-1
Squalus acanthias: phosphoenolpyruvate carboxykinase (GTP) (EC 4.1.1.32). Source: Purification and properties of mitochondrial phosphoenolpyruvate carboxykinase from liver of Squalus acanthias (PMID 2369129).
  - reverse direction; tissue liver; cofactor Mn2+, Mg2+; rate law Michaelis-Menten; pH 7.2, 26 °C; concentration(Mn2+) 2e-06 M, concentration(GDP) 0.0005 M, concentration(GTP) 5e-05 M, Km(CO2) 0.0157 ± 0.0021 M, concentration(Phosphoenolpyruvate) 0.004 M, concentration(Mg2+) 0.006 M, concentration(CO2) 0 to 0.05 M, concentration(unknown compound) 0.0006 mg/ml
  - reverse direction; tissue liver; cofactor Mn2+, Mg2+; rate law Michaelis-Menten; pH 7.2, 26 °C; concentration(unknown compound) 0.0006 mg/ml, concentration(GDP) 0.0005 M, concentration(Mg2+) 0.006 M, concentration(Phosphoenolpyruvate) 0.004 M, Km(CO2) 0.017 ± 0.0018 M, concentration(GTP) 5e-05 M, concentration(Mn2+) 3.5e-06 M, concentration(CO2) 0 to 0.05 M
  - reverse direction; tissue liver; cofactor Mg2+, Mn2+; rate law Michaelis-Menten; pH 7.2, 26 °C; concentration(CO2) 0 to 0.05 M, Km(CO2) 0.0209 ± 0.003 M, concentration(GTP) 5e-05 M, concentration(unknown compound) 0.0006 mg/ml, concentration(Mn2+) 2e-05 M, concentration(Phosphoenolpyruvate) 0.004 M, concentration(Mg2+) 0.006 M, concentration(GDP) 0.0005 M
  - reverse direction; tissue liver; cofactor Mn2+, Mg2+; rate law Michaelis-Menten; pH 7.2, 26 °C; concentration(Phosphoenolpyruvate) 0 to 0.004 M, concentration(GDP) 0.0005 M, concentration(unknown compound) 0.0006 mg/ml, concentration(GTP) 5e-05 M, Km(Phosphoenolpyruvate) 0.00133 ± 0.00024 M, concentration(CO2) 0.05 M, concentration(Mn2+) 1.3e-06 M, concentration(Mg2+) 0.006 M
  - reverse direction; tissue liver; cofactor Mn2+, Mg2+; rate law Michaelis-Menten; pH 7.2, 26 °C; concentration(Mg2+) 0.006 M, concentration(unknown compound) 0.0006 mg/ml, concentration(GTP) 5e-05 M, concentration(Phosphoenolpyruvate) 0 to 0.004 M, Km(Phosphoenolpyruvate) 0.00092 ± 6e-05 M, concentration(GDP) 0.0005 M, concentration(Mn2+) 2e-06 M, concentration(CO2) 0.05 M
  - reverse direction; tissue liver; cofactor Mg2+, Mn2+; rate law Michaelis-Menten; pH 7.2, 26 °C; Km(Phosphoenolpyruvate) 0.00091 ± 6e-05 M, concentration(Phosphoenolpyruvate) 0 to 0.004 M, concentration(GTP) 5e-05 M, concentration(CO2) 0.05 M, concentration(GDP) 0.0005 M, concentration(Mg2+) 0.006 M, concentration(Mn2+) 3.5e-06 M, concentration(unknown compound) 0.0006 mg/ml
  - reverse direction; tissue liver; cofactor Mg2+, Mn2+; rate law Michaelis-Menten; pH 7.2, 26 °C; concentration(Phosphoenolpyruvate) 0 to 0.004 M, concentration(Mg2+) 0.006 M, concentration(CO2) 0.05 M, concentration(GDP) 0.0005 M, concentration(unknown compound) 0.0006 mg/ml, Km(Phosphoenolpyruvate) 0.00096 ± 9e-05 M, concentration(Mn2+) 2e-05 M, concentration(GTP) 5e-05 M
  - reverse direction; tissue liver; cofactor Mn2+, Mg2+; rate law Michaelis-Menten; pH 7.2, 26 °C; concentration(GTP) 5e-05 M, concentration(CO2) 0.05 M, concentration(Mg2+) 0.006 M, concentration(Mn2+) 1.5e-06 M, concentration(unknown compound) 0.0006 mg/ml, concentration(GDP) 0 to 0.0005 M, concentration(Phosphoenolpyruvate) 0.004 M, Km(GDP) 3.1e-05 ± 4e-06 M
  - reverse direction; tissue liver; cofactor Mn2+, Mg2+; rate law Michaelis-Menten; pH 7.2, 26 °C; Km(GDP) 3.7e-05 ± 2e-06 M, concentration(CO2) 0.05 M, concentration(GDP) 0 to 0.0005 M, concentration(Phosphoenolpyruvate) 0.004 M, concentration(Mg2+) 0.006 M, concentration(GTP) 5e-05 M, concentration(Mn2+) 2e-06 M, concentration(unknown compound) 0.0006 mg/ml
  - reverse direction; tissue liver; cofactor Mn2+, Mg2+; rate law Michaelis-Menten; pH 7.2, 26 °C; Km(GDP) 3.5e-05 ± 5e-06 M, concentration(GTP) 5e-05 M, concentration(GDP) 0 to 0.0005 M, concentration(Mn2+) 3.5e-06 M, concentration(unknown compound) 0.0006 mg/ml, concentration(Phosphoenolpyruvate) 0.004 M, concentration(CO2) 0.05 M, concentration(Mg2+) 0.006 M
  - reverse direction; tissue liver; cofactor Mg2+, Mn2+; rate law Michaelis-Menten; pH 7.2, 26 °C; concentration(CO2) 0.05 M, concentration(Phosphoenolpyruvate) 0.004 M, Km(GDP) 3.4e-05 ± 2e-06 M, concentration(unknown compound) 0.0006 mg/ml, concentration(GDP) 0 to 0.0005 M, concentration(Mg2+) 0.006 M, concentration(Mn2+) 2e-05 M, concentration(GTP) 5e-05 M
  - reverse direction; tissue liver; activated by Urea; cofactor Mn2+, Mg2+; rate law Michaelis-Menten; pH 7.2, 26 °C; concentration(Mn2+) 2e-05 M, concentration(Phosphoenolpyruvate) 0.004 M, concentration(GTP) 5e-05 M, concentration(Urea) 0.6 M, concentration(unknown compound) 0.0006 mg/ml, concentration(CO2) 0.05 M, Km(GDP) 9.6e-05 ± 2.4e-05 M, concentration(Mg2+) 0.006 M, concentration(GDP) 0 to 0.0005 M
  - reverse direction; tissue liver; cofactor Mg2+, Mn2+; rate law Michaelis-Menten; pH 7.2, 26 °C; concentration(Mn2+) 2e-05 M, concentration(GDP) 0.0005 M, Km(CO2) 0.0133 ± 0.0018 M, concentration(CO2) 0 to 0.05 M, concentration(Phosphoenolpyruvate) 0.0005 M, concentration(unknown compound) 0.0006 mg/ml, concentration(GTP) 5e-05 M, concentration(Mg2+) 0.006 M
Sus scrofa: phosphoenolpyruvate carboxykinase (GTP) (EC 4.1.1.32).
  - reverse direction; rate law Michaelis-Menten; pH 7.1, 30 °C; Km(GDP) 6.3e-05 M, concentration(Mn2+) 0.001 M, concentration(CO2) 0.05 M, concentration(GDP) 0 to 0.00063 M, Vmax 0.001083 mol s^-1 mol^-1, concentration(Phosphoenolpyruvate) 0.00125 M
  - forward direction; rate law Michaelis-Menten; pH 7.45, 30 °C; concentration(unknown compound) 5e-08 to 8.333e-08 katal l^-1, concentration(Mn2+) 0.0015 M, Vmax 0.0001583 mol s^-1 mol^-1, concentration(Oxaloacetate) 0.0005 M, Km(GTP) 0.00016 M
  - forward direction; rate law Michaelis-Menten; pH 6.8, 30 °C; concentration(CO2) 0.05 M, concentration(Mn2+) 0.0026 M, Vmax 4.333e-06 mol s^-1 mol^-1, concentration(unknown compound) 1.667e-08 to 3.333e-08 katal l^-1, concentration(Oxaloacetate) 0.002 M, Km(GTP) 8.5e-05 M
  - forward direction; rate law Michaelis-Menten; pH 7.3, 30 °C; concentration(unknown compound) 1.667e-08 to 3.333e-08 katal l^-1, Vmax 3.167e-06 mol s^-1 mol^-1, concentration(CO2) 0.05 M, Km(GTP) 0.000204 M, concentration(Oxaloacetate) 0.002 M, concentration(Mn2+) 0.0026 M

Reaction: GTP + Oxaloacetate <-> Phosphoenolpyruvate + CO2 + GDP (SABIO-RK)